Pathway: L-threonine biosynthesis
Organism: Paraburkholderia phytofirmans (strain DSM 17436 / LMG 22146 / PsJN) (Burkholderia phytofirmans)

Class: Amino-acid biosynthesis

Sub-pathway: L-threonine from L-aspartate
Step 4 of 5: Homoserine kinase, gene thrB (Bphyt_6795), UniProt B2T9I7, EC 2.7.1.39
  L-homoserine + ATP = O-phospho-L-homoserine + ADP + H(+) [RHEA:13985]
  Evidence for the pathway: by sequence model
